Category: Eukaryotic ribosomal protein P1/P2
Organism: Homo sapiens
Source: UniProt family, family

Members (2):
RPLP1, RPLP2